CNOT9 (RCD1 required for cell differentiation1 homolog (S. pombe))
Signalling relations curated in SPIKE. Organism: Homo sapiens.

- Upstream: E2F4 inhibits (-) CNOT9 by transcription regulation. Generated from Curie catalysis cre1161 and reaction () [Calzone 2008, PMID 18319725]
- Interacts with: CCR4 (IP) [PMID 17452450]; MAP3K3 (Y2H) [PMID 14743216, 17145710]; TOB1 [PMID 18377426]